Reaction: 7-epizingiberene + diphosphate = (2Z,6Z)-farnesyl diphosphate
Mass and charge balanced.

The same reaction in each source database:
- KEGG: 2-cis,6-cis-Farnesyl diphosphate <=> 7-Epizingiberene + Diphosphate
- MetaCyc: (2Z,6Z)-farnesyl diphosphate => 7-epizingiberene + diphosphate
- ModelSEED: (2Z,6Z)-Farnesyl diphosphate = PPi + H+ + 7-Epizingiberene
- ModelSEED: (2Z,6Z)-Farnesyl diphosphate = PPi + H+ + (5R)-2-methyl-5-[(2R)-6-methylhept-5-en-2-yl]cyclohexa-1,3-diene

Names: (2Z,6Z)-farnesyl-diphosphate diphosphate-lyase (cyclizing; 7-epizingiberene-forming); (2Z,6Z)-farnesyl-diphosphate diphosphate-lyase (cyclizing; 7-epizingiberene-forming); 7-epizingiberene synthase [(2Z,6Z)-farnesyl diphosphate cyclizing]
EC numbers: 4.2.3.142 (7-epizingiberene synthase [(2Z,6Z)-farnesyl diphosphate cyclizing])
Source identifiers: KEGG R10284, MetaCyc RXN-14015, ModelSEED rxn40126, ModelSEED rxn46618
MetaNetX MNXR113641
